MNXR156044: Enterobacterial common antigen x4 minimal core oligosaccharide lipid A transport periplasm to extracellular

Reaction: Enterobacterial-common-antigen-x4-minimal core-oligosaccharide-lipid-A (MNXM1092941) [side 1] = Enterobacterial-common-antigen-x4-minimal core-oligosaccharide-lipid-A (MNXM1092941) [side 2]
Mass and charge balanced. Transport between compartments.
Compounds:
- Enterobacterial-common-antigen-x4-minimal core-oligosaccharide-lipid-A (MNXM1092941; biggM:eca4colipamin)

The same reaction in each source database:
- BiGG ECA4COLIPAmintex (Enterobacterial common antigen x4 minimal core oligosaccharide lipid A transport periplasm to extracellular): Enterobacterial-common-antigen-x4-minimal core-oligosaccharide-lipid-A [extracellular] = Enterobacterial-common-antigen-x4-minimal core-oligosaccharide-lipid-A [periplasm]
- BiGG EX_eca4colipamin_e (enterobacterial common antigen x4 minimal core oligosaccharide lipid A exchange): Enterobacterial-common-antigen-x4-minimal core-oligosaccharide-lipid-A [model boundary] = Enterobacterial-common-antigen-x4-minimal core-oligosaccharide-lipid-A [extracellular]
